S-adenosylmethioninamine biosynthesis in Hordeum chilense (Barley) (Critesion chilense)

Class: Amine and polyamine biosynthesis

Sub-pathway: S-adenosylmethioninamine from S-adenosyl-L-methionine
Step 1 of 1: S-adenosylmethionine decarboxylase proenzyme, gene SAMDC, UniProt Q42829, EC 4.1.1.50
  S-adenosyl-L-methionine + H(+) = S-adenosyl 3-(methylsulfanyl)propylamine + CO2 [RHEA:15981]
  Cofactors: pyruvate
